Pathway figure: Flow chart for prioritizing candidate small molecules based on OMICS data
Paper: Prioritizing Cancer Therapeutic Small Molecules by Integrating Multiple OMICS Datasets. Sali Lv, et al. OMICS. 2012 Oct;16(10):552-559. PMC3459424, F1

Caption: Flow chart for prioritizing candidate small molecules based on OMICS data. The first step in prioritization is to obtain two pathway sets. One is cancer-related pathways determined by performing Gene Set Enrichment Analysis (GSEA), and the other is small molecule-related pathways (SMPs) for each candidate small molecule determined by performing pathway-enrichment analysis. The second step is to compute the SE scores for each of 1294 small molecules using the two pathway sets and to rank the prioritizing small-molecule list according to the SE scores (GEO, Gene Expression Omnibus; cmap, Connectivity Map; SE, specificity and effect).
